BAK1P1 (Homo sapiens): relations recorded in Comparative Toxicogenomics Database

BAK1P1 is affected by aristolochic acid A [PMID 33212167].